Carbamoyl-phosphate synthase large chain (gene CARB, UniProt C4ZEK2, HMDBP12546); also called Carbamoyl-phosphate synthetase ammonia chain

Organism: Agathobacter rectalis ATCC 33656
EC: 6.3.4.16, 6.3.5.5
Domains: CPSase_L_D2 (PF02786), CPSase_L_D3 (PF02787), MGS (PF02142)

Associated metabolites:
Carbamoyl

Pathways:
Alanine, aspartate and glutamate metabolism (map00250); Biosynthesis of cofactors (map01240); L-arginine biosynthesis; Pyrimidine metabolism (map00240); UMP biosynthesis via de novo pathway

Gene Ontology:
Biological process: arginine biosynthetic process; 'de novo' UMP biosynthetic process
Molecular function: metal ion binding; ATP binding; carbamoyl-phosphate synthase (glutamine-hydrolyzing) activity

References:
PMID 19321416